Mesalamine
Homo sapiens, Comparative Toxicogenomics Database, MeSH D019804

Mesalamine results in increased expression of mRNA:
- IL1B, TIMP2 (PMID 10743803)

Mesalamine results in increased secretion of protein:
- CXCL1 (PMID 12231210)

Mesalamine results in decreased activity of protein:
- HSF1 (PMID 34170685)

Mesalamine results in increased cleavage of protein:
- PARP1 (PMID 12663503)

Mesalamine results in decreased expression of mRNA alternative form:
- TPM3 (PMID 19369484)

Mesalamine results in decreased expression of protein alternative form:
- TPM3 (PMID 19369484)

Interactions in context:
- [Mesalamine co-treated with Glucocorticoids] results in decreased expression of CCL20 mRNA (PMID 16306769)
- Mesalamine results in decreased expression of [IL1B protein results in increased expression of CCL20 protein] (PMID 16306769)
- Mesalamine results in decreased expression of [TNF protein results in increased expression of CCL20 protein] (PMID 16306769)
- [IL1A protein co-treated with TNF protein co-treated with IFNG protein co-treated with Mesalamine] results in increased expression of GCLC mRNA (PMID 27818126)
- Mesalamine promotes the reaction [[IL1A protein co-treated with TNF protein co-treated with IFNG protein] results in increased expression of GCLM mRNA] (PMID 27818126)
- Mesalamine inhibits the reaction [[IL1A protein co-treated with TNF protein co-treated with IFNG protein co-treated with Resveratrol] results in increased expression of HMOX1 mRNA] (PMID 27818126)
- [IL1A protein co-treated with TNF protein co-treated with IFNG protein co-treated with Mesalamine] results in increased activity of NFE2L2 protein (PMID 27818126)
- [IL1A protein co-treated with TNF protein co-treated with IFNG protein co-treated with Mesalamine] results in increased expression of PPARG protein (PMID 27818126)
- Mesalamine inhibits the reaction [[IL1A protein co-treated with TNF protein co-treated with IFNG protein co-treated with cyanidin-3-O-beta-glucopyranoside] results in increased expression of PPARG protein] (PMID 27818126)
- Mesalamine inhibits the reaction [Tetradecanoylphorbol Acetate results in increased expression of IL2 protein] (PMID 7815356)
- Mesalamine inhibits the reaction [Tetradecanoylphorbol Acetate results in increased expression of IL2RA protein] (PMID 7815356)
- NAT1 protein results in increased acetylation of Mesalamine (PMID 15627487)
- NAT2 protein results in increased acetylation of Mesalamine (PMID 15627487)
- Budesonide inhibits the reaction [SLCO1B1 protein results in increased uptake of Mesalamine] (PMID 21430235)
- Cyclosporine inhibits the reaction [SLCO1B1 protein results in increased uptake of Mesalamine] (PMID 21430235)
- Pravastatin inhibits the reaction [SLCO1B1 protein results in increased uptake of Mesalamine] (PMID 21430235)
- Rifampin inhibits the reaction [SLCO1B1 protein results in increased uptake of Mesalamine] (PMID 21430235)
- SLCO1B1 protein results in increased uptake of Mesalamine (PMID 21430235)
- Budesonide inhibits the reaction [SLCO1B3 protein results in increased uptake of Mesalamine] (PMID 21430235)
- Cyclosporine inhibits the reaction [SLCO1B3 protein results in increased uptake of Mesalamine] (PMID 21430235)
- Pravastatin inhibits the reaction [SLCO1B3 protein results in increased uptake of Mesalamine] (PMID 21430235)
- Rifampin inhibits the reaction [SLCO1B3 protein results in increased uptake of Mesalamine] (PMID 21430235)
- SLCO1B3 protein results in increased uptake of Mesalamine (PMID 21430235)
- Budesonide inhibits the reaction [SLCO2B1 protein results in increased uptake of Mesalamine] (PMID 21430235)
- Cyclosporine inhibits the reaction [SLCO2B1 protein results in increased uptake of Mesalamine] (PMID 21430235)
- Pravastatin inhibits the reaction [SLCO2B1 protein results in increased uptake of Mesalamine] (PMID 21430235)
- Rifampin inhibits the reaction [SLCO2B1 protein results in increased uptake of Mesalamine] (PMID 21430235)
- SLCO2B1 protein affects the uptake of Mesalamine (PMID 38844255)
- SLCO2B1 protein results in increased uptake of Mesalamine (PMID 21430235)
- Mesalamine promotes the reaction [Endotoxins results in increased expression of TNF protein] (PMID 7496871)
